Relations of Homo sapiens H1-8 in Comparative Toxicogenomics Database, through Pathway Commons
Pathway Commons computed the links between genes from records about chemicals. Many just mean that two genes share a chemical or a treatment in the cited papers.

H1-8 is affected by Arsenic [PMID 25304211]; CGP 52608 [PMID 28238834]; Resveratrol [PMID 23557933]; aflatoxin B1 [PMID 27153756]; benzo[a]pyrene [PMID 27901495]; paracetamol [PMID 26690555]; propanal [PMID 26079696]; sodium arsenite [PMID 29301061]; valproic acid [PMID 29154799].
H1-8 is in a complex with RORA.